Changes in the urea cycle following LPS stimulation with or without DCA pretreatment
Stimulating pyruvate dehydrogenase complex reduces itaconate levels and enhances TCA cycle anabolic bioenergetics in acutely inflamed monocytes. Xuewei Zhu, et al. J Leukoc Biol. ;107(3):467-484. PMC7044062, F8

THP-1 cells were pretreated with vehicle or DCA (30 min) followed by stimulation with LPS (1 μg/ml) as described in . Biochemicals in the urea cycle pathway were measured, and box plots of the levels of selected analytes in the pathway shown. Significant differences are indicated for LPS relative to untreated cells (LPS) or DCA pretreatment relative to LPS (DCA+LPS) for each corresponding time point. Green boxes indicate a significant difference (p≤0.05) between the groups shown; metabolite ratio of <1.00. Red boxes indicate a significant difference (p≤0.05) between the groups shown; metabolite ratio of ≥1.00. Pink boxes indicate narrowly missed the statistical cutoff for significance 0.05<p<0.10; metabolite ratio of ≥1.00. N=5.

Text mining of the figure suggests these Homo sapiens genes: ASL, ADM, OTC
